A compound

## Properties
  Formula: C17H24O
  Exact mass: 244.1827
  Mol weight: 244.37

The compound described above: (3S,9Z)-1,9-Heptadecadiene-4,6-diyn-3-ol
KEGG compound C17447
Also called: (+)-Falcarinol

## Cross-references
  CAS: 81203-57-8
  PubChem: 96023797
  ChEBI: 81095
  J-GLOBAL: J11.508H
